Ortholog: N,N-dimethylformamidase large subunit
KEGG ortholog K03418
Symbol: dmfA2
EC: 3.5.1.56

Reactions catalysed
N,N-Dimethylformamide + H2O <=> Dimethylamine + Formate (R02509)

Pathways
Glyoxylate and dicarboxylate metabolism (map00630)
Metabolic pathways (map01100)

Functional classification
Enzymes > 3. Hydrolases > 3.5  Acting on carbon-nitrogen bonds, other than peptide bonds > 3.5.1  In linear amides > 3.5.1.56  N,N-dimethylformamidase

Cross-references
GO: 0050116

References
Hasegawa Y et al. Cloning and expression of the N,N-dimethylformamidase gene from Alcaligenes sp. strain KUFA-1. Biosci Biotechnol Biochem 63:2091-6 (1999) doi:10.1271/bbb.63.2091
